RHEA:66252: IC-asc-C7 + ATP + CoA = IC-asc-C7-CoA + AMP + diphosphate

Left side:
- IC-asc-C7 [icas#1(1−)]: CHEBI:140800; formula C22H28NO7, charge -1; SMILES C[C@H](CCCCC(=O)[O-])O[C@@H]1O[C@@H](C)[C@H](OC(=O)c2c[nH]c3ccccc23)C[C@H]1O
- ATP [ATP(4−)]: CHEBI:30616; formula C10H12N5O13P3, charge -4; SMILES Nc1ncnc2c1ncn2[C@@H]1O[C@H](COP(=O)([O-])OP(=O)([O-])OP(=O)([O-])[O-])[C@@H](O)[C@H]1O
- CoA [coenzyme A(4−)]: CHEBI:57287; formula C21H32N7O16P3S, charge -4; SMILES CC(C)(COP(=O)([O-])OP(=O)([O-])OC[C@H]1O[C@@H](n2cnc3c(N)ncnc32)[C@H](O)[C@@H]1OP(=O)([O-])[O-])[C@@H](O)C(=O)NCCC(=O)NCCS
Right side:
- IC-asc-C7-CoA [IC-asc-C7-CoA(4−)]: CHEBI:166976; formula C43H59N8O22P3S, charge -4; SMILES C[C@H](CCCCC(=O)SCCNC(=O)CCNC(=O)[C@H](O)C(C)(C)COP(=O)([O-])OP(=O)([O-])OC[C@H]1O[C@@H](n2cnc3c(N)ncnc32)[C@H](O)[C@@H]1OP(=O)([O-])[O-])O[C@@H]1O[C@@H](C)[C@H](OC(=O)c2c[nH]c3ccccc23)C[C@H]1O
- AMP [adenosine 5'-monophosphate(2−)]: CHEBI:456215; formula C10H12N5O7P, charge -2; SMILES Nc1ncnc2c1ncn2[C@@H]1O[C@H](COP(=O)([O-])[O-])[C@@H](O)[C@H]1O
- diphosphate [diphosphate(3−)]: CHEBI:33019; formula HO7P2, charge -3; SMILES O=P([O-])([O-])OP(=O)([O-])O
Reaction SMILES (left to right): C[C@H](CCCCC(=O)[O-])O[C@@H]1O[C@@H](C)[C@H](OC(=O)C2=CNC3=C2C=CC=C3)C[C@H]1O.NC1=NC=NC2=C1N=CN2[C@@H]1O[C@H](COP(=O)([O-])OP(=O)([O-])OP(=O)([O-])[O-])[C@@H](O)[C@H]1O.CC(C)(COP(=O)([O-])OP(=O)([O-])OC[C@H]1O[C@@H](N2C=NC3=C2N=CN=C3N)[C@H](O)[C@@H]1OP(=O)([O-])[O-])[C@@H](O)C(=O)NCCC(=O)NCCS>>C[C@H](CCCCC(=O)SCCNC(=O)CCNC(=O)[C@H](O)C(C)(C)COP(=O)([O-])OP(=O)([O-])OC[C@H]1O[C@@H](N2C=NC3=C2N=CN=C3N)[C@H](O)[C@@H]1OP(=O)([O-])[O-])O[C@@H]1O[C@@H](C)[C@H](OC(=O)/C2=C/NC3=C2C=CC=C3)C[C@H]1O.NC1=NC=NC2=C1N=CN2[C@@H]1O[C@H](COP(=O)([O-])[O-])[C@@H](O)[C@H]1O.O=P([O-])([O-])OP(=O)([O-])O
Status: approved, chemically balanced.
Comment: Multi-step reaction: RHEA:66256 and RHEA:66260
Specific form of: a carboxylate + ATP + CoA = an acyl-CoA + AMP + diphosphate (RHEA:24336)

Enzymes curated in Swiss-Prot (1 proteins, 1 organisms):
- Caenorhabditis elegans: acs-7, Acyl-CoA synthetase 7 (Q17577; experimental; PMID:29863473)

Literature: PMID:29863473
